# lipL (Esterase/beta-lactamase LipL, P71778), Mycobacterium tuberculosis H37Rv

Lipid metabolism enzyme curated in SwissLipids (SLP:000001355). Curated reactions: 8.

- H2O + butanoate ester => aliphatic alcohol + H+ + butyrate [RHEA:47349]
- acetyl ester + H2O => aliphatic alcohol + H+ + acetate [RHEA:12958]
- H2O + hexanoate ester => aliphatic alcohol + hexanoate + H+ [RHEA:47353]
- octanoate ester + H2O => aliphatic alcohol + H+ + octanoate [RHEA:47357]
- H2O + dodecanoate ester => H+ + aliphatic alcohol + dodecanoate [RHEA:47365]
- H2O + tetradecanoate ester => tetradecanoate + H+ + aliphatic alcohol [RHEA:47389]
- hexadecanoate ester + H2O => hexadecanoate + H+ + aliphatic alcohol [RHEA:47393]
- octadecanoate ester + H2O => octadecanoate + aliphatic alcohol + H+ [RHEA:47397]